vangl2 (ZFIN:ZDB-GENE-020507-3)
Organism: Danio rerio
Type: Gene Ontology causal activity model

Annotated activities:
- vangl2 acts causally upstream of or within left/right pattern formation [PMID 20643117]
- vangl2 acts causally upstream of or within cell migration involved in gastrulation [PMID 11780127]
- vangl2 acts causally upstream of or within cilium organization [PMID 20305649]
- vangl2 acts causally upstream of or within establishment of mitotic spindle orientation [PMID 23213452]
- vangl2 acts causally upstream of or within photoreceptor cell outer segment organization [PMID 27571019]
- vangl2 acts causally upstream of or within muscle cell migration [PMID 17849437]
- vangl2 acts causally upstream of or within extracellular matrix organization [PMID 24021482]
- vangl2 acts causally upstream of or within establishment of planar polarity [PMID 21602787]
- vangl2 acts causally upstream of or within cilium assembly [PMID 20643117]
- vangl2 acts causally upstream of or within otolith development [PMID 20643117]
- vangl2 acts causally upstream of or within neuron migration [PMID 19013446]
- vangl2 acts causally upstream of or within convergent extension [PMID 18195109]
- vangl2 acts causally upstream of or within cell morphogenesis [PMID 12105418]
- vangl2 acts causally upstream of or within post-anal tail morphogenesis [PMID 18045497]
- vangl2 acts causally upstream of or within convergent extension involved in gastrulation [PMID 21262816]
- vangl2 acts causally upstream of or within establishment of cell polarity [PMID 12105418]
- vangl2 acts causally upstream of or within commissural neuron axon guidance [PMID 27955617]
- vangl2 acts causally upstream of or within axis elongation [PMID 21498478]
- vangl2 acts causally upstream of or within motor neuron migration [PMID 23821037]
- vangl2 acts causally upstream of or within notochord morphogenesis [PMID 9007234]
- vangl2 acts causally upstream of or within actin filament organization [PMID 20643117]
- vangl2 acts causally upstream of or within cloaca development [PMID 23213452]
- vangl2 acts causally upstream of or within neural tube formation [PMID 16407953]
- vangl2 acts causally upstream of or within cell migration in hindbrain [PMID 17392791]
- vangl2 acts causally upstream of or within striated muscle cell development [PMID 17849437]
- vangl2 acts causally upstream of or within embryonic eye morphogenesis [PMID 9142986]
- vangl2 acts causally upstream of or within dorsal convergence [PMID 9007234]
- vangl2 acts causally upstream of or within Wnt signaling pathway, planar cell polarity pathway [PMID 23821037]
- vangl2 acts causally upstream of or within convergent extension involved in axis elongation [PMID 9007236]
- vangl2 acts causally upstream of or within neural plate morphogenesis [PMID 16502420]
- vangl2 acts causally upstream of or within anterior/posterior axon guidance [PMID 27955617]
- vangl2 has protein binding; input mcc [PMID 25183869]
- vangl2 has protein binding; input prickle1a [PMID 24021482]
Other statements:
- vangl2 (located in plasma membrane) [PMID 21262816]